EC 2.7.8.24: phosphatidylcholine synthase

Reaction catalysed:
- a CDP-1,2-diacyl-sn-glycerol + choline = a 1,2-diacyl-sn-glycero-3-phosphocholine + CMP + H(+)
Other names: CDP-diglyceride-choline O-phosphatidyltransferase; PC synthase
Class: Transferases (EC 2.-.-.-) > Transferring phosphorus-containing groups (EC 2.7.-.-) > Transferases for other substituted phosphate groups (EC 2.7.8.-)
Rhea reactions: a CDP-1,2-diacyl-sn-glycerol + choline = a 1,2-diacyl-sn-glycero-3-phosphocholine + CMP + H(+) (RHEA:14597)
Cofactors recorded on its proteins: Mn(2+) (10)

Swiss-Prot proteins (10 in 10 organisms):
- Agrobacterium fabrum (strain C58 / ATCC 33970) (Agrobacterium tumefaciens (strain C58)): pcs (A9CIM3)
- Borreliella burgdorferi (strain ATCC 35210 / DSM 4680 / CIP 102532 / B31) (Borrelia burgdorferi): pcs (O51265)
- Bradyrhizobium diazoefficiens (strain JCM 10833 / BCRC 13528 / IAM 13628 / NBRC 14792 / USDA 110): pcs (Q89LF9)
- Brucella melitensis biotype 1 (strain ATCC 23456 / CCUG 17765 / NCTC 10094 / 16M): pcs (D0B707)
- Legionella bozemanae (Fluoribacter bozemanae): pcsA (D5KX81)
- Legionella pneumophila subsp. pneumophila (strain Philadelphia 1 / ATCC 33152 / DSM 7513): pcsA (Q5ZV56)
- Mesorhizobium japonicum (strain LMG 29417 / CECT 9101 / MAFF 303099) (Mesorhizobium loti (strain MAFF 303099)): pcs (Q98MN3)
- Pseudomonas aeruginosa (strain ATCC 15692 / DSM 22644 / CIP 104116 / JCM 14847 / LMG 12228 / 1C / PRS 101 / PAO1): pcs (Q9HXE9)
- Rhizobium johnstonii (strain DSM 114642 / LMG 32736 / 3841) (Rhizobium leguminosarum bv. viciae): pcs (Q1MGQ9)
- Rhizobium meliloti (strain 1021) (Ensifer meliloti) (Sinorhizobium meliloti): pcs (Q9KJY8)
